pathway: Phenylpropanoid biosynthesis

ModelSEED model template for Gram-positive bacteria, version 7. Each reaction is followed by the functional roles that bring it into a model.

L-Tyrosine <=> NH3 + 4-Coumarate (rxn00530; conditional)
H+ + 4-Coumarate => CO2 + 4-Vinylphenol (rxn02118; conditional)
NADPH + H+ + 4-Coumaroyl-CoA => NADP + CoA + p-Coumaraldehyde (rxn01181; conditional)
NADPH + H+ + p-Coumaraldehyde <=> NADP + p-Coumaryl alcohol (rxn02814; conditional)
UDP-glucose + p-Coumaryl alcohol <=> UDP + p-Coumaryl alcohol 4-O-glucoside (rxn02815; conditional)
NADP + CoA + Caffeyl aldehyde <=> NADPH + H+ + Caffeoyl-CoA (rxn01425; conditional)
ATP + CoA + Caffeate => PPi + AMP + H+ + Caffeoyl-CoA (rxn01427; conditional)
ATP + CoA + (E)-Cinnamate => PPi + AMP + H+ + Cinnamoyl-CoA (rxn01613; conditional)
NADP + CoA + Cinnamaldehyde <=> NADPH + H+ + Cinnamoyl-CoA (rxn01815; conditional)
H2O + Sinapine <=> H+ + Choline + Sinapate (rxn01714; conditional)
ATP + CoA + Sinapate => PPi + AMP + H+ + Sinapoyl-CoA (rxn01590; conditional)
NADPH + H+ + Sinapoyl-CoA => NADP + CoA + Sinapaldehyde (rxn01589; conditional)
NADPH + H+ + Sinapaldehyde <=> NADP + Sinapyl alcohol (rxn02758; conditional)
H2O + Syringin <=> D-Glucose + Sinapyl alcohol (rxn02574; conditional)
O2 + Caffeate => 2 H+ + 3-(2-Carboxyethenyl)-cis,cis-muconate (rxn02413; conditional)
S-Adenosyl-L-methionine + Caffeate <=> S-Adenosyl-homocysteine + H+ + Ferulate (rxn02414; conditional)
ATP + CoA + Ferulate => PPi + AMP + H+ + Feruloyl-CoA (rxn01571; conditional)
  requires: Feruloyl-CoA synthetase OR trans-feruloyl-CoA synthase (EC 6.2.1.34)
NADP + CoA + Ferulaldehyde <=> NADPH + H+ + Feruloyl-CoA (rxn01570; conditional)
H+ + Caffeate => CO2 + 3,4-Dihydroxystyrene (rxn02415; conditional)
UDP-glucose + Scopoletin <=> UDP + Scopolin (rxn02568; conditional)
UDP-glucose + trans-2-Hydroxycinnamate <=> UDP + beta-D-Glucosyl-2-coumarate (rxn02634; conditional)
beta-D-Glucosyl-2-coumarate <=> beta-D-Glucosyl-2-coumarinate (rxn03203; conditional)
H+ + 2-Coumarinate <=> H2O + Rattex (rxn03403; gapfilling)
H2O + beta-D-Glucosyl-2-coumarinate <=> D-Glucose + 2-Coumarinate (rxn03402; conditional)
NADPH + H+ + Caffeyl aldehyde <=> NADP + Caffeyl alcohol (rxn04425; conditional)
S-Adenosyl-L-methionine + Caffeyl alcohol <=> S-Adenosyl-homocysteine + H+ + Coniferol (rxn04429; conditional)
NADP + Coniferol <=> NADPH + H+ + Ferulaldehyde (rxn01887; conditional)
H2O + NAD + Ferulaldehyde <=> NADH + 2 H+ + Ferulate (rxn03970; conditional)
NADPH + O2 + H+ + Ferulate => H2O + NADP + 5-Hydroxyferulate (rxn02554; conditional)
S-Adenosyl-L-methionine + 5-Hydroxyferulate <=> S-Adenosyl-homocysteine + H+ + Sinapate (rxn01712; conditional)
UDP-glucose + H+ + Sinapate <=> UDP + 1-O-Sinapoyl-beta-D-glucose (rxn01713; conditional)
L-Malate + 1-O-Sinapoyl-beta-D-glucose <=> D-Glucose + Sinapoyl malate (rxn02382; conditional)
H2O + Coniferin <=> D-Glucose + Coniferol (rxn01889; conditional)
S-Adenosyl-L-methionine + Caffeyl aldehyde <=> S-Adenosyl-homocysteine + H+ + Ferulaldehyde (rxn04428; conditional)
H2O + NADP + Ferulaldehyde <=> NADPH + 2 H+ + Ferulate (rxn03971; conditional)
S-Adenosyl-L-methionine + Isoeugenol <=> S-Adenosyl-homocysteine + H+ + Isomethyleugenol (rxn05007; conditional)
UDP-glucose + Coniferol <=> UDP + Coniferin (rxn01888; conditional)
D-Glucose + Sinapine <=> Choline + 1-O-Sinapoyl-beta-D-glucose (rxn02207; conditional)
UDP-glucose + Sinapyl alcohol <=> UDP + Syringin (rxn02575; conditional)
H2O + p-Coumaryl alcohol 4-O-glucoside <=> D-Glucose + p-Coumaryl alcohol (rxn02816; conditional)
NADPH + 5-Hydroxyferuloyl-CoA => NADP + CoA + 5-Hydroxyconiferaldehyde (rxn04423; conditional)
NADPH + H+ + 5-Hydroxyconiferaldehyde <=> NADP + 5-Hydroxyconiferyl alcohol (rxn04424; conditional)
S-Adenosyl-L-methionine + 5-Hydroxyconiferyl alcohol <=> S-Adenosyl-homocysteine + H+ + Sinapyl alcohol (rxn04431; conditional)
NADPH + O2 + H+ + Ferulaldehyde => H2O + NADP + 5-Hydroxyconiferaldehyde (rxn04426; conditional)
S-Adenosyl-L-methionine + 5-Hydroxyconiferaldehyde <=> S-Adenosyl-homocysteine + H+ + Sinapaldehyde (rxn04430; conditional)
H2O + NAD + Sinapaldehyde <=> NADH + 2 H+ + Sinapate (rxn05142; conditional)
NADPH + O2 + H+ + Coniferol => H2O + NADP + 5-Hydroxyconiferyl alcohol (rxn04427; conditional)
S-Adenosyl-L-methionine + 5-Hydroxyferuloyl-CoA <=> S-Adenosyl-homocysteine + 2 H+ + Sinapoyl-CoA (rxn04432; conditional)
ATP + CoA + 5-Hydroxyferulate => PPi + AMP + 5-Hydroxyferuloyl-CoA (rxn04437; conditional)
H2O + NADP + Sinapaldehyde <=> NADPH + 2 H+ + Sinapate (rxn05143; conditional)